Rutkis2013 - Entner-Doudoroff pathway in Z.mobilis (BioModels MODEL1409050000)

Publication: PMID 24085837

The model corresponds to the third columns (model simulations) in tables 3 and 5 of publication (PMID: 24085837, DOI: 10.1099/mic.0.071340-0)
Mathematical Definition symbol/abbreviation
Mathematical symbols
Keq Equilibrium constant Ki Inhibition constant Km Affinity constant v Predicted enzyme activities Vf Maximal enzyme activities under saturating substrate and activator conditions, and in the absence of inhibitors h Hill coefficient k Rate constant
Abbreviations
ACET Acetaldehyde ADH Alcohol dehydrogenase AK Adenylate kinase ATPcons ATP consuming reactions bPG 1,3-bisphosphoglycerate ENO Enolase ETOHcy Cytoplasmic ethanol ETOHex Extracellular ethanol ETOHexp Ethanol transport GAP Glyceraldehyde 3-phosphate GAPD Glyceraldehyde 3-phosphate dehydrogenase GF Glucose facilitator GK Glucokinase GLUCcy Cytoplasmic glucose GLUCex Extracellular glucose GLUC6P Glucose 6-phosphate GPD Glucose 6-phosphate dehydrogenase KDPG 2-keto-3-deoxy-6-phosphogluconate KDPGA 2-keto-3-deoxy-6-phosphogluconate aldolase PDC Pyruvate decarboxylase PEP Phosphoenolpyruvate PGD 6-phosphogluconate dehydratase PGK 3-phosphoglycerate kinase PGL 6-phosphogluconolactonase PGLACTON 6-phosphogluconolactone PGLUCONATE 6-phosphogluconate PGM Phosphoglycerate mutase P3G 3-phosphoglycerate P2G 2-phosphoglycerate PYK Pyruvate kinase PYR Pyruvate

Compartments: extracellular (size 0.00024) GO:0005576; cytosol (size 2.4e-06) GO:0005829

Species
- ETHANOLex [extracellular]: symbol species_1; initial 1000; fixed
- GLUCex [extracellular]: symbol GLCo; initial 140000; fixed; KEGG C00293; CHEBI:17234
- GLUCcy [cytosol]: symbol GLCi; initial 46677.9; CHEBI:17234; KEGG C00293
- GLUC6P [cytosol]: symbol G6P; initial 1814.77; KEGG C00668; CHEBI:17665
- bPG [cytosol]: symbol BPG; initial 3.6598; CHEBI:16001; KEGG C00236
- P3G [cytosol]: initial 2773.95; CHEBI:17794; KEGG C00197
- P2G [cytosol]: initial 230.126; CHEBI:17835; KEGG C00631
- PEP [cytosol]: initial 66.3754; CHEBI:18021; KEGG C00074
- PYR [cytosol]: initial 935.185; KEGG C00022; CHEBI:15361
- ACET [cytosol]: symbol ACE; initial 48.3627; KEGG C00084; CHEBI:15343
- NAD [cytosol]: initial 1517.5; CHEBI:15846; KEGG C00003
- NADH [cytosol]: initial 2982.5; CHEBI:16908; KEGG C00004
- CO2 [cytosol]: initial 180; fixed; KEGG C00011; CHEBI:16526
- ETHANOLcy [cytosol]: symbol ETOH; initial 1000; KEGG C00469; CHEBI:16236
- ATP [cytosol]: initial 1671.38; CHEBI:15422; KEGG C00002
- ADP [cytosol]: initial 1312.94; KEGG C00008; CHEBI:16761
- PGLACTON [cytosol]: symbol species_2; initial 238.656
- PGLUCONATE [cytosol]: symbol species_3; initial 268.163
- KDPG [cytosol]: symbol species_4; initial 920.103
- GAP [cytosol]: symbol species_5; initial 353.917
- AMP [cytosol]: symbol species_6; initial 515.682

Reactions
1. 2 Glukcokinase: GLUCcy [cytosol] + ATP [cytosol] <=> GLUC6P [cytosol] + ADP [cytosol]
   modifiers: GLUC6P [cytosol], GLUCcy [cytosol], ATP [cytosol], ADP [cytosol]
   rate = cytosol * function_1(Vf, KmGLUCcy, KmATP, G6P, KiGLUC6P, GLCi, ATP, ADP, Keq, KmGLUC6P, KmADP)
   with Vf = 6263.43, KmGLUCcy = 220, KmATP = 800, KiGLUC6P = 15000, Keq = 450, KmGLUC6P = 2607.74, KmADP = 2458.33
   EC 2.7.1.2, KEGG R00299, Reactome REACT_1318
   Reaction Altintas et.al. 2006 Km Values Scopes et al 1985/1997 KmNAD 210 KmG-6-P 170 Vmax Ingram et al 1987 Vmax (1500- 6000)
2. 7 Glyceraldehyde 3-phosphate dehydrogenase: GAP [cytosol] + NAD [cytosol] <=> bPG [cytosol] + NADH [cytosol]
   modifiers: GAP [cytosol], NAD [cytosol], bPG [cytosol], NADH [cytosol]
   rate = cytosol * function_2(Vf, KmGAP, KmNAD, species_5, NAD, BPG, NADH, Keq, KmNADH, KmbPG)
   with Vf = 52999.7, KmGAP = 292, KmNAD = 132.638, Keq = 0.04, KmNADH = 106.747, KmbPG = 8.82205
   EC 1.2.1.12, KEGG R01061, Reactome REACT_1847
   Vf vērtība no Osman et al 1987, Vr aprēķināts izmantojot Pawluk et. al un Altintas (Jāprecizē.) Km vērtības no Altintas Teusink 2000 Km vērtības, Izteiksme arī, Sekvence līdzīgas Sacharomyces un Zymomonas. >YGR192C_FostersB TDH3 ORF Verified [Sc strain FostersB] Glyceraldehyde-3-phosphate dehydrogenase, isozyme 3, involved in glycolysis and gluconeogenesis; tetramer that catalyzes the reaction of glyceraldehyde-3-phosphate to 1,3 bis-phosphoglycerate; detected in the cytoplasm and cell wall Length = 333 Score = 293.0 bits (818), Expect = 6.1e-82, P = 6.1e-82 Identities = 171/335 (51%), Positives = 225/335 (67%), Gaps = 7/335 (2%) Query: 3 VKVAINGFGRIGRLAARAILSRPDSGLELVTIND-LGSVEGNAFLFKRDSAHGTYPGTVT 61 V+VAINGFGRIGRL R LSRP+ +E+V +ND + + A++FK DS HG Y G V+ Sbjct: 2 VRVAINGFGRIGRLVMRIALSRPN-
3. 8 Phosphoglycerate kinase: bPG [cytosol] + ADP [cytosol] <=> P3G [cytosol] + ATP [cytosol]
   modifiers: bPG [cytosol], ADP [cytosol], P3G [cytosol], ATP [cytosol]
   rate = cytosol * function_3(Vf, KmbPG, KmADP, BPG, ADP, P3G, ATP, Keq, KmP3G, KmATP)
   with Vf = 44990.1, KmbPG = 4.48713, KmADP = 517.458, Keq = 3000, KmP3G = 1500, KmATP = 1100
   EC 2.7.2.3, KEGG R01512, Reactome REACT_1771
   Teusink 2000 Izteiksme Km vērtības, Altintas 2005 Vf Ingram Osman 1987 Fig4. Sekvence līdzīga Sacharomyces un Zymomonas. >YCR012W_AWRI796 PGK1 ORF Verified [Sc strain AWRI796] 3-phosphoglycerate kinase, catalyzes transfer of high-energy phosphoryl groups from the acyl phosphate of 1,3-bisphosphoglycerate to ADP to produce ATP; key enzyme in glycolysis and gluconeogenesis Length = 417 Score = 240.2 bits (668), Expect = 4.8e-66, P = 4.8e-66 Identities = 157/409 (38%), Positives = 221/409 (54%), Gaps = 22/409 (5%) Query: 5 TLDDIGDVKGKRVLVREDLNVPMDGDRVTDDTRLRAAIPTVNELAEKGAKVLILA-HFGR 63 ++ D+ D+K KRV +R D NVP+DG ++T + R+ AA+PT+ + E + ++LA H GR Sbjct: 8 SVQDL-DLKDKRVFIRVDFNVPLDGKKITSNQRIVAALPTIKYVLEHHPRYVVLASHLGR 66 Query: 64 PKGQPNPEMSLARIKDALAGVLGRPVHFINDIKGEAAAKAVDALNPGAVALLENTRFYAG 123 P G+
4. 9 Phosphoglycerate mutase: P3G [cytosol] <=> P2G [cytosol]
   modifiers: P3G [cytosol], P2G [cytosol]
   rate = cytosol * function_4(Vf, KmP3G, P3G, P2G, KeqPGM, KmP2G)
   with Vf = 27454.2, KmP3G = 1100, KeqPGM = 0.2, KmP2G = 27.5065
   KEGG R01518, EC 5.4.2.1, Reactome REACT_576
   Teusink 2000 Izteiksme Km 3PG, Pawluk et.al. (1986) bet Km 2PG Assumed Pawluk et.al. (1986) Vf Ingram Osman 1987 Fig4. līdzīgas kā Teusink modelim. Sekvence līdzīga Sacharomyces un Zymomonas. Length = 248 Score = 231.8 bits (644), Expect = 1.7e-63, P = 1.7e-63 Identities = 125/230 (54%), Positives = 160/230 (69%), Gaps = 4/230 (1%) Query: 1 MPTLVLSRHGQSEWNLENRFTGWWDVNLTEQGVQEATAGGKALAEKGFEFDIAFTSVLTR 60 MP LVL RHGQSEWN +N FTGW DV L+ +G QEA G+ L EK D+ +TS L+R Sbjct: 1 MPKLVLVRHGQSEWNEKNLFTGWVDVKLSAKGQQEAARAGELLKEKKVYPDVLYTSKLSR 60 Query: 61 AIKTTNLILEAGKTLWVPTEKDWRLNERHYGGLTGLNKAETAAKHGEEQVHIWRRSYDVP 120 AI+T N+ LE LW+P + WRLNERHYG L G +KAET K GEE+ + +RRS+DVP Sbjct: 61 AIQTANIALEKADRLWIPVNRSWRLNERHYGDLQGKDKAETLKKFGEEKFNTYRRSFDVP 120 Query: 121 PPPMEKGSKFDLSGDRRYDGVK---IPETESLKDTVARVLPYWEERI
5. _10 Enolase: P2G [cytosol] <=> PEP [cytosol]
   modifiers: P2G [cytosol], PEP [cytosol]
   rate = cytosol * function_5(Vf, P2G, PEP, Keq, KmP2G, KmPEP)
   with Vf = 5457.26, Keq = 4, KmP2G = 80, KmPEP = 167.003
   KEGG R00658, EC 4.2.1.11, Reactome REACT_1400
   Teusink 2000 Izteiksme Km 2-PG Pawluk et.al. (1986) KM PEP Pēc proporcijas no Teusink izrēķināts. Vf Ingram Osman 1987 Fig4. Sekvence līdzīga Sacharomyces un Zymomonas. >YHR174W_LalvinQA23 ENO2 ORF Verified [Sc strain LalvinQA23] Enolase II, a phosphopyruvate hydratase that catalyzes the conversion of 2-phosphoglycerate to phosphoenolpyruvate during glycolysis and the reverse reaction during gluconeogenesis; expression is induced in response to glucose Length = 438 Score = 356.7 bits (999), Expect = 4.0e-101, P = 4.0e-101 Identities = 220/435 (50%), Positives = 284/435 (65%), Gaps = 20/435 (4%) Query: 3 AIVSIHGRQVVDSRGNPTVEVDVTLEDGSFGRAAVPSGASTGVHEAVELRDGDKTRWGGK 62 A+ ++ R V DSRGNPTVEV++T E G F R+ VPSGASTGVHEA+E+RD DK++W GK Sbjct: 2 AVSKVYARSVYDSRGNPTVEVELTTEKGVF-RSIVPSGASTGVHEALEMRDEDKSK
6. _11 Pyruvate kinase: PEP [cytosol] + ADP [cytosol] <=> PYR [cytosol] + ATP [cytosol]
   modifiers: PEP [cytosol], ADP [cytosol], PYR [cytosol], ATP [cytosol]
   rate = cytosol * function_6(Vf, KmPEP, KmADP, PEP, ADP, PYR, ATP, Keq, KmPYR, KmATP)
   with Vf = 88774, KmPEP = 80, KmADP = 170, Keq = 5000, KmPYR = 78.1046, KmATP = 502.559
   EC 2.7.1.40, KEGG R00200, Reactome REACT_1911
   Teusink 2000 Izteiksme Km ņemts no Teusink Pawluk et.al. un rēķināts pēc Km proporcijas no Teusink. Vf Ingram Osman 1987 Fig4. (Kaut gan 4 grafikā ir kļūda un tik pat labi Vmax ir GAP dehidrogenāzei) Sekvence līdzīga Sacharomyces un Zymomonas. >YAL038W_AWRI1631 CDC19 ORF Verified [Sc strain AWRI1631] Pyruvate kinase, functions as a homotetramer in glycolysis to convert phosphoenolpyruvate to pyruvate, the input for aerobic (TCA cycle) or anaerobic (glucose fermentation) respiration Length = 501 Score = 223.0 bits (619), Expect = 7.4e-61, P = 7.4e-61 Identities = 162/483 (33%), Positives = 245/483 (50%), Gaps = 24/483 (4%) Query: 10 RKVRVVSTLGPASSTAEQIRDRFLAGADVFRINMSHGTHDEKKVIVDNIRALEKEF-NRP 68 R+ ++ T+GP ++ E + AG ++ R+N SHG+++ K ++DN R E+ + RP Sbjct: 19 RRTSIIGTIGPKTNNPETLVALRKAGLNIVRMNF
7. _12 Pyruvate decarboxylase: PYR [cytosol] => ACET [cytosol] + CO2 [cytosol]
   modifier: PYR [cytosol]
   rate = cytosol * function_7(Vmax, PYR, KmPYR)
   with Vmax = 9731.61, KmPYR = 400
   EC 4.1.1.1, KEGG R00224
   Reakcija Altintas Km Bringer Meyer et.al. 1986 Vmax Osman Ingram 1987 Sekvence nedaudz līdzīga Sacharomyces un Zymomonas >YLR044C_PW5 PDC1 ORF Verified [Sc strain PW5] Major of three pyruvate decarboxylase isozymes, key enzyme in alcoholic fermentation, decarboxylates pyruvate to acetaldehyde; subject to glucose-, ethanol-, and autoregulation; involved in amino acid catabolism Length = 564 Score = 182.8 bits (505), Expect = 8.9e-49, P = 8.9e-49 Identities = 147/568 (25%), Positives = 243/568 (42%), Gaps = 18/568 (3%) Query: 4 TVGTYLAERLVQIGLKHHFAVAGDYXXXXXXXXXXXXXMEQVYCCNELNCGFSXXXXXXX 63 T+G YL ERL Q+ + F + GD+ M NELN ++ Sbjct: 5 TLGKYLFERLKQVNVNTVFGLPGDFNLSLLDKIYEVEGMRWAGNANELNAAYAADGYARI 64 Query: 64 XXXXXXVVTYSVGALSAFDAIGGAYAENLPVILISGAPNNNDXXXXXXXXXXXXKTDYHY 123 + T+ VG LSA + I G+YAE+
8. 1 Glucose transport: GLUCex [extracellular] <=> GLUCcy [cytosol]
   modifiers: GLUCex [extracellular], GLUCcy [cytosol]
   rate = function_8(Vf, KmGLUCex, GLCo, GLCi, Keq, KmGLUCcy)
   with Vf = 0.0168, KmGLUCex = 5000, Keq = 1, KmGLUCcy = 5000
   Reactome REACT_2092, GO:0046323
   Di Marco 1984 DGlucose transport system of Z. mobilis. Km Vmax
9. _13_1 Alcohol dehydrogenase: ACET [cytosol] + NADH [cytosol] <=> NAD [cytosol] + ETHANOLcy [cytosol]
   modifiers: NADH [cytosol], ACET [cytosol], NAD [cytosol], ETHANOLcy [cytosol]
   rate = cytosol * function_9(Vf, NADH, ACE, KiNADH, KmACET, KmNAD, NAD, ETOH, Keq, KmNADH, KiNAD, KmETOH)
   with Vf = 2012.91, KiNADH = 7.6, KmACET = 86, KmNAD = 73, Keq = 10000, KmNADH = 27, KiNAD = 24, KmETOH = 4800
   Reactome REACT_799, KEGG R00746, EC 1.1.1.2
   Reaction Altintas et.al. 2005 Km Kinoshita et. al. 1985 Vmax calculated from Altintas.
10. _14 ATP consumption: ATP [cytosol] => ADP [cytosol]
   modifier: ATP [cytosol]
   rate = cytosol * function_10(V, ATP, KmATP)
   with V = 4427.63, KmATP = 500
   EC 3.6.1.3, GO:0016887
11. 4 Phospogluconolactonase : PGLACTON [cytosol] <=> PGLUCONATE [cytosol]
   modifiers: GLUC6P [cytosol] (lowers the rate), PGLACTON [cytosol], PGLUCONATE [cytosol]
   rate = cytosol * function_11(Vf, KmPGLACTON, G6P, KiGLUC6P, species_2, Keq, species_3, KmPGLUCONAT)
   with Vf = 7847.64, KmPGLACTON = 25, KiGLUC6P = 300, Keq = 6400, KmPGLUCONAT = 351.213
   Scopes et. al. 1985- 6-Phosphogluconolactonase from Zymomonas mobilis Km 20-30 mkM Osman et.al. 1987 - Glucolytic flyx in Zymomonas mobilis:Enzyme and metabolite levels during fermentation. Vmax from 3 reactions 2000 Vmax 950 calculated from Ingram And Altintas
12. 5 6-P-gluconate dehydratase : PGLUCONATE [cytosol] <=> KDPG [cytosol]
   modifiers: P3G [cytosol] (lowers the rate), PGLUCONATE [cytosol]
   rate = cytosol * function_12(Vf, species_3, KmPGLUCONATE, P3G, KiP3G)
   with Vf = 4924.89, KmPGLUCONATE = 50, KiP3G = 2000
   Reaction Altintas, MM, Km, Vmax Scopes Griffith Smith 1984
13. 6 KDPG  aldolase : KDPG [cytosol] <=> GAP [cytosol] + PYR [cytosol]
   modifiers: KDPG [cytosol], GAP [cytosol], PYR [cytosol]
   rate = cytosol * function_13(Vf, species_4, KmKDPG, species_5, PYR, Keq, KmPYR, KmGAP, KiGAP)
   with Vf = 8561.73, KmKDPG = 250, Keq = 1300, KmPYR = 2993.74, KmGAP = 368.638, KiGAP = 2996.41
   Reaction Altintas et. al. 2005 Km Scopes 1983 Vmax - Assumed from Osman Ingram, 1987
14. _16 Ethanol transport: ETHANOLcy [cytosol] <=> ETHANOLex [extracellular]
   modifiers: ETHANOLcy [cytosol], ETHANOLex [extracellular]
   rate = function_14(k, ETOH, species_1)
   with k = 7
15. _13_2 Alcohol dehydrogenase: ACET [cytosol] + NADH [cytosol] <=> NAD [cytosol] + ETHANOLcy [cytosol]
   modifiers: NADH [cytosol], ACET [cytosol], NAD [cytosol], ETHANOLcy [cytosol]
   rate = cytosol * function_9(Vf, NADH, ACE, KiNADH, KmACET, KmNAD, NAD, ETOH, Keq, KmNADH, KiNAD, KmETOH)
   with Vf = 184732, KiNADH = 18, KmACET = 1300, KmNAD = 110, Keq = 10000, KmNADH = 12, KiNAD = 140, KmETOH = 27000
   Reaction Altintas et.al. 2005 Km Kinoshita et. al. 1985 Vmax calculated from Altintas.
16. 3 Glucose 6-phosphate dehydrogenase: GLUC6P [cytosol] + NAD [cytosol] <=> PGLACTON [cytosol] + NADH [cytosol]
   modifiers: PEP [cytosol] (lowers the rate), ATP [cytosol] (lowers the rate), GLUC6P [cytosol], NAD [cytosol], PGLACTON [cytosol], NADH [cytosol]
   rate = cytosol * function_15(Vf, G6P, KmGLUC6P, NAD, KmNAD, species_2, NADH, Keq, KmPGLACTON, h, KmNADH, PEP, KiPEP, s, ATP, KmATP)
   with Vf = 17483.9, KmGLUC6P = 221.7, KmNAD = 251.8, Keq = 1.4, KmPGLACTON = 2993.82, h = 1.75, KmNADH = 2998.38, KiPEP = 14.1, s = 0.5, KmATP = 1400
17. _15 Adenylate Kinase: 2 ADP [cytosol] <=> ATP [cytosol] + AMP [cytosol]
   modifiers: ADP [cytosol], ATP [cytosol], AMP [cytosol]
   rate = cytosol * function_16(Vf, KmADP, ADP, ATP, species_6, Keq, KmATP, KmAMP)
   with Vf = 816, KmADP = 247, Keq = 0.5, KmATP = 195, KmAMP = 38

Functions
- function_2(Vf, KmGAP, KmNAD, GAP, NAD, bPG, NADH, Keq, KmNADH, KmbPG) = Vf / (KmGAP * KmNAD) * (GAP * NAD - bPG * NADH / Keq) / ((1 + GAP / KmGAP + bPG / KmbPG) * (1 + NAD / KmNAD + NADH / KmNADH))
- function_8(Vf, KmGLUCex, GLUCex, GLUCcy, Keq, KmGLUCcy) = Vf / KmGLUCex * (GLUCex - GLUCcy / Keq) / (1 + GLUCex / KmGLUCex + GLUCcy / KmGLUCcy)
- function_11(Vf, KmPGLACTON, GLUC6P, KiGLUC6P, PGLACTON, Keq, PGLUCONAT, KmPGLUCONAT) = Vf / (KmPGLACTON * (1 + GLUC6P / KiGLUC6P)) * (PGLACTON - PGLUCONAT / Keq) / (1 + PGLACTON / (KmPGLACTON * (1 + GLUC6P / KiGLUC6P)) + PGLUCONAT / KmPGLUCONAT)
- function_3(Vf, KmbPG, KmADP, bPG, ADP, P3G, ATP, Keq, KmP3G, KmATP) = Vf / (KmbPG * KmADP) * (bPG * ADP - P3G * ATP / Keq) / ((1 + bPG / KmbPG + P3G / KmP3G) * (1 + ADP / KmADP + ATP / KmATP))
- function_4(Vf, KmP3G, P3G, P2G, KeqPGM, KmP2G) = Vf / KmP3G * (P3G - P2G / KeqPGM) / (1 + P3G / KmP3G + P2G / KmP2G)
- function_12(Vf, PGLUCONATE, KmPGLUCONATE, P3G, KiP3G) = Vf * PGLUCONATE / (KmPGLUCONATE * (1 + P3G / KiP3G)) / (1 + PGLUCONATE / (KmPGLUCONATE * (1 + P3G / KiP3G)))
- function_9(Vf, NADH, ACET, KiNADH, KmACET, KmNAD, NAD, ETOH, Keq, KmNADH, KiNAD, KmETOH) = (Vf * NADH * ACET / (KiNADH * KmACET) - Vf * KmNAD * NAD * ETOH / (Keq * KmNADH * KmACET * KiNAD)) / (1 + NADH / KiNADH + KmNADH * ACET / (KiNADH * KmACET) + NADH * ACET / (KiNADH * KmACET) + NAD / KiNAD + KmNAD * ETOH / (KmETOH * KiNAD) + ETOH * NAD / (KmETOH * KiNAD))
- function_15(Vf, GLUC6P, KmGLUC6P, NAD, KmNAD, PGLACTON, NADH, Keq, KmPGLACTON, h, KmNADH, PEP, KiPEP, s, ATP, KmATP) = Vf * GLUC6P / KmGLUC6P * NAD / (KmNAD * (1 + ATP / KmATP)) * (1 - PGLACTON * NADH / (GLUC6P * NAD * Keq)) * (GLUC6P / KmGLUC6P + PGLACTON / KmPGLACTON)^(h - 1) * (NAD / (KmNAD * (1 + ATP / KmATP)) + NADH / KmNADH)^(h - 1) / (((1 + (PEP / KiPEP)^h) / (1 + s^(4 * h) * (PEP / KiPEP)^h) + (1 + s^(2 * h) * (PEP / KiPEP)^h) / (1 + s^(4 * h) * (PEP / KiPEP)^h)) * ((GLUC6P / KmGLUC6P + PGLACTON / KmPGLACTON)^h + (NAD / (KmNAD * (1 + ATP / KmATP)) + NADH / KmNADH)^h) + (GLUC6P / KmGLUC6P + PGLACTON / KmPGLACTON)^h * (NAD / (KmNAD * (1 + ATP / KmATP)) + NADH / KmNADH)^h)
- function_5(Vf, P2G, PEP, Keq, KmP2G, KmPEP) = Vf / KmP2G * (P2G - PEP / Keq) / (1 + P2G / KmP2G + PEP / KmPEP)
- function_13(Vf, KDPG, KmKDPG, GAP, PYR, Keq, KmPYR, KmGAP, KiGAP) = (Vf * KDPG / KmKDPG - Vf * GAP * PYR / (Keq * KmKDPG)) / (1 + KDPG / KmKDPG + PYR / KmPYR + GAP / KmGAP + KDPG * GAP / (KmKDPG * KiGAP) + PYR * GAP / (KmPYR * KmGAP))
- function_10(V, ATP, KmATP) = V * ATP / (KmATP + ATP)
- function_6(Vf, KmPEP, KmADP, PEP, ADP, PYR, ATP, Keq, KmPYR, KmATP) = Vf / (KmPEP * KmADP) * (PEP * ADP - PYR * ATP / Keq) / ((1 + PEP / KmPEP + PYR / KmPYR) * (1 + ADP / KmADP + ATP / KmATP))
- function_1(Vf, KmGLUCcy, KmATP, GLUC6P, KiGLUC6P, GLUCcy, ATP, ADP, Keq, KmGLUC6P, KmADP) = Vf / (KmGLUCcy * KmATP * (1 + GLUC6P / KiGLUC6P)) * (GLUCcy * ATP - GLUC6P * ADP / Keq) / ((1 + GLUCcy / KmGLUCcy + GLUC6P / KmGLUC6P) * (1 + ATP / (KmATP * (1 + GLUC6P / KiGLUC6P)) + ADP / KmADP))
- function_7(Vmax, PYR, KmPYR) = Vmax * PYR / KmPYR / (1 + PYR / KmPYR)
- function_16(Vf, KmADP, ADP, ATP, AMP, Keq, KmATP, KmAMP) = Vf / KmADP^2 * (ADP^2 - ATP * AMP / Keq) / ((1 + ADP / KmADP + ATP / KmATP) * (1 + ADP / KmADP + AMP / KmAMP))
- function_14(k, ETOHcy, ETOXex) = k * (ETOHcy - ETOXex)